Curated chemical-gene interactions, Comparative Toxicogenomics Database
Organism: Rattus norvegicus

Effects on cell and tissue processes:
- the compound results in increased intracellular sequestering of iron ion, in Liver, Capillaries, Endothelial Cells (PMID 29305328)
- the compound results in increased negative regulation of feeding behavior (PMID 29305328)
- the compound results in increased positive regulation of cell population proliferation, in Liver, Hepatocytes (PMID 29305328)
- the compound results in increased positive regulation of cell population proliferation, in Liver, Endothelial Cells (PMID 29305328)

Compound: polihexanide (MeSH C031233)
